Curated chemical-gene interactions, Comparative Toxicogenomics Database (part 1 of 2)
Organism: Homo sapiens

The compound results in increased expression of protein:
- ABCF1, ACAP2, ACAT2, ACBD6, ACSL3, ACSS2, ADI1, AKT1, APOBEC3B, ARHGDIB, ASF1B, ATPAF2, BCL7C, BNIP3L, CAPG, CAST, CCDC175, CCNA2, CD248, CD81, CD9, CDCA5, CDH11, CDKN2A, CEND1, CENPB, CERT1, CHTF18, COIL, COL14A1, COL1A1, COL1A2, COL3A1, COL5A1, COL5A2, CRABP2, CRAT, CREB1, CROT, CSNK1E, CST3, CSTF1, CUL7, CYB5B, CYP51A1, DAG1, DCD, DCUN1D4, DDRGK1, DDX19B, DDX51, DHCR24, DHCR7, DNAJC5, DPYSL2, DST, EBP, ECE1, ECM1, EDIL3, EFNB1, EHD2, ELOA, ENDOG, EPM2AIP1, EPN1, ERAP2, EVA1B, EXOC3, EXOC6B, FAM114A2, FASN, FBLN1, FDFT1, FDPS, FDXR, FLYWCH2, FRMD6, GALNS, GGA2, GLYR1, GNAI3, GNB1, GNB2, GNG5, GSDME, GSN, GTSE1, GUK1, H1-10, H2AC21, H6PD, HEATR6, HEBP2, HEXIM1, HIRIP3, HLA-A, HMGCS1, HMGN2, HNRNPU, HP1BP3, HPCAL1, HPSE, HRNR, HSD17B11, IDH1, IDI1, IREB2, ITM2C, JAK1, JUND, KANK2, KDSR, KIFC1, KNOP1, KPNA3, KRT1, KRT6A, LAPTM4A, LDLR, LDLRAP1, LEMD2, LEO1, LGALS3, LMNA, LSS, MAFF, MAPK3, MBLAC1, MED30, MIDEAS, MMAB, MME, MMP14, MPP1, MVD, MVK, MVP, MXRA8, MYL6B, NBN, NDEL1, NDRG1, NDRG3, NEK9, NHERF1, NIBAN1, NMNAT1, NPC2, NPTN (PMID 23718831)
- NQO1, NRK, NSDHL, NUCKS1, NUSAP1, OARD1, ORMDL3, PAF1, PAIP2, PARP4, PBXIP1, PCOLCE, PCYOX1, PCYT2, PDCD4, PHLDA2, PIK3R2, PIP4K2C, PIP4P2, PLD3, PLP2, POGZ, PPP2R3A, PRC1, PRKCB, PRKRIP1, PRSS1, PSIP1, PTPN13, PTPRF, PTPRS, PYGO2, RAB30, RAB5B, RAB6B, RBM5, RBP1, RMI2, RPA3, RPAP1, RPL10, RRAGD, RRM2, RRM2B, RTL8C, RYR3, S100A6, S100A9, SARS2, SDCBP, SEC16A, SEPTIN10, SERINC1, SERPINB1, SGSM1, SH2B1, SH3GLB2, SH3PXD2B, SIRT5, SKP2, SNX9, SPEN, SQOR, SREK1, STAT2, STATH, STON2, STX3, STXBP1, SUN2, TBC1D9B, TBX15, TCEAL1, TCEAL3, TCEAL4, TCEAL5, TIMP2, TK1, TKFC, TLE5, TOM1, TPBG, TRAF6, TRIM56, TSC22D1, TUBA1A, TWNK, TXNIP, UBA1, UBE2G1, UBL4A, UBR7, VASN, VPS26C, WASHC2A, WASL, WDR76, ZFYVE21, ZNF280C, ZNF428, ZNF740, ZNF830 (PMID 23718831)
- ATF4, HK2, HSPA5, LDHA, SLC2A1 (PMID 32569804)
- ANXA3, HSPB1, PKM, PSME3 (PMID 20332019)
- EHMT1, EHMT2, EZH2, SUV39H1 (PMID 29391238)
- HIF1A, VEGFA (PMID 12213806)
- CCL4 (PMID 18353026)
- CD86 (PMID 16099135)
- DNM1L (PMID 37146930)
- HMGA2 (PMID 36473502)

The compound results in increased expression of mRNA:
- ACADM, AMPD3, ATF3, ATP1B1, ATP5MC1, CALD1, CDK5R2, CDKN2D, CRY1, CSK, CST6, CECR7, DDR1, DLD, EHD1, EIF5, EPCAM, FABP3, FOXN3, GPX3, GTPBP6, JUNB, KDM5A, LEP, LMO4, MAPKAPK3, MATK, MTF1, MVD, NCAN, PCP4, PDE4D, PDK2, PPP3CB, PPP3R1, PRDX1, PRKG2, PTMS, PWP1, RAF1, RPL21, RPL34, RPL38, RPL41, RPS17, RPS20, RPS24, RPS27A, RPS4X, SERPINF1, SIAH1, SLC1A6, SOD1, SRI, STT3A, STX3, TARS1, TRAP1, TRIP10, UBE2V1 (PMID 11678601)
- ABCG2, ADM, ANXA2, ASNS, BHLHE40, CCNB2, CDKN1A, CHST3, ENPP1, FOSL1, H4C3, HMGA1, HMGN2, IER2, ITGB3BP, KLF10, MAFF, MCM2, PIM1, PPIH, PTTG1, RFC2, RNASEH2A, SIK1, SNRPA, SRSF2, SRSF7, TNFAIP3, TYMS, UBE2C, UGCG, ZWINT (PMID 17547211)
- ACAT1, CANX, CCNG1, CCT2, COMT, CYP2D6, DHFR, DNAJA1, DNAJA2, EGR1, GADD45A, GDF15, GSTT1, HMOX1, HSP90B1, HSPD1, IL1B, LTA, MGMT, MT1X, MYC, NNMT, PPARGC1A, PTGS1 (PMID 18332044)
- DHCR7, FDFT1, FDPS, HMGCR, HMGCS1 (PMID 23718831)
- IL1A, TNF (PMID 20619327)
- CDKN2A (PMID 23940686)
- HSPB1 (PMID 20332019)
- ICAM1 (PMID 10983891)
- IL6 (PMID 17078813)
- PMAIP1 (PMID 20713136)

The compound results in decreased expression of protein:
- ACTN1, ACTR2, ADGB, AGO3, ANKLE2, ARHGEF10, ARL5A, ARL6, ARMCX2, ASNS, BBLN, BCL2L12, BIRC6, BRD1, CALD1, CASP7, CCDC127, CCDC171, CCN1, CDC27, CDK6, CDKAL1, CEP85, CHKA, CLUH, COG5, COX16, CUL1, DDX21, DENND5B, DHX37, DIAPH3, DIMT1, ELP2, ERCC2, SACK1D, FAR1, FASTKD2, FGF2, FHL2, FN1, FXR1, GLG1, GLUL, GOLIM4, GPATCH4, GTPBP3, HSP90AB1, KIF1A, KRT6B, KRT6C, LSM1, MAP7, MCAM, MED4, METTL5, MMADHC, MT1G, MT1H, MT2A, MTHFD1L, MTHFD2, MYH11, NBAS, NCAPD3, NOPCHAP1, PARN, PHLPP1, PLAUR, PLCB4, PLEKHA2, PLIN2, POLR2J, RABGGTB, RAD18, RNF169, ROMO1, RPL10, RPS27, RPUSD2, SAMD4B, SEC62, SELENOF, SEMA7A, SEMG1, SERBP1, SERPINE1, SHOC2, SKP2, SOX7, SP140L, STXBP6, TARS2, FASTKD4, TGFBI, TIMM17A, TIMM9, TOM1L2, TPM1, TPM2, TPT1, TRAPPC8, TRIO, TRRAP, UBA52, UCK2, UCKL1, URB2, UTP15, UTP20, VPS50, WARS2, WDR62, WFS1, YRDC (PMID 23718831)
- MFN1, OCLN, TJP1 (PMID 37146930)
- COX4I1, MT-ND1 (PMID 36473502)
- SQSTM1 (PMID 32569804)

The compound results in decreased expression of mRNA:
- ACP2, ACSL1, AKR1B1, ATP2B1, AZGP1, CALR, CFB, CLGN, CLPTM1, CRYAA, CX3CL1, ERG28, F5, FURIN, GGCX, GPER1, HMGCR, HNRNPH2, IL17RB, ITIH3, MANF, MGAT2, NR0B2, NUCB2, OS9, PDIA4, PGC, PGF, PNMA1, REPIN1, SERPINB1, SERPINC1, SRSF5, TAF7, TNFSF10, TOB1 (PMID 17547211)
- ATP2A2, CDC25B, CDK17, CSNK2A1, KRT6C, MCM7, RXRB (PMID 11678601)
- CLU, HSPA1A, SERPINH1 (PMID 18332044)
- OGG1 (PMID 30496737)

The compound results in increased phosphorylation of protein:
- FYN, LCK, LYN (PMID 14572611)
- MAPKAPK2, TP53 (PMID 20493934)
- NFKBIA, RELA (PMID 20619327)

The compound results in decreased activity of protein:
- CAT, G6PD, GSR, SOD1 (PMID 21681464)
- ACHE, KNG1 (PMID 29665407)

The compound results in increased secretion of protein:
- CCL20, CCL27, CXCL8 (PMID 15679580)
- IL1A (PMID 20619327)
- LDHA (PMID 37146930)

The compound results in increased activity of protein:
- MAPK1, MAPK3 (PMID 11678615)
- CASP3 (PMID 14572611)
- SOD1 (PMID 29665407)

The compound results in increased expression of protein modified form:
- CASP3, CASP9, EIF2AK3 (PMID 32569804)
- H2AX (PMID 29391238)

The compound results in increased cleavage of protein:
- CASP3, CASP6, CASP7 (PMID 37146930)

The compound results in increased expression of:
- HMOX1 (PMID 26260164)

The compound results in increased mutagenesis of gene:
- HPRT1 (PMID 7508562)

The compound results in decreased phosphorylation of protein:
- HSPB1 (PMID 20332019)

The compound affects the phosphorylation of protein:
- MTF1 (PMID 24962574)

The compound affects the activity of protein:
- TP53 (PMID 35435491)

Interactions in context:
- protocatechualdehyde inhibits the reaction [the compound results in decreased activity of ACHE protein] (PMID 29665407)
- 4-phenylbutyric acid inhibits the reaction [the compound results in increased expression of ATF4 protein] (PMID 36473502)
- ATF4 protein promotes the reaction [the compound results in increased expression of CASP3 protein modified form] (PMID 32569804)
- ATF4 protein promotes the reaction [the compound results in increased expression of CASP9 protein modified form] (PMID 32569804)
- ATF4 protein promotes the reaction [the compound results in increased expression of HK2 protein] (PMID 32569804)
- ATF4 protein promotes the reaction [the compound results in increased expression of LDHA protein] (PMID 32569804)
- ATF4 protein promotes the reaction [the compound results in increased expression of PKM protein] (PMID 32569804)
- ATF4 protein promotes the reaction [the compound results in increased expression of SLC2A1 protein] (PMID 32569804)
- the compound promotes the reaction [HMGA2 protein binds to ATF4 promoter] (PMID 36473502)
- 3-methyladenine promotes the reaction [the compound results in increased expression of CASP3 protein modified form] (PMID 32569804)
- 4-phenylbutyric acid inhibits the reaction [the compound results in increased expression of CASP3 protein modified form] (PMID 32569804)
- Acetylcysteine inhibits the reaction [the compound results in increased cleavage of CASP3 protein] (PMID 37146930)
- benzoylcarbonyl-aspartyl-glutamyl-valyl-aspartyl-fluoromethyl ketone inhibits the reaction [the compound results in increased activity of CASP3 protein] (PMID 14572611)
- CAT protein inhibits the reaction [the compound results in increased activity of CASP3 protein] (PMID 14572611)
- nickel sulfate inhibits the reaction [the compound results in increased cleavage of and results in increased activity of CASP3 protein] (PMID 20493934)
- Plant Extracts inhibits the reaction [the compound results in increased activity of CASP3 protein] (PMID 21515038)
- the compound inhibits the reaction [nickel sulfate results in increased cleavage of and results in increased activity of CASP3 protein] (PMID 20493934)
- the compound results in increased cleavage of and results in increased activity of CASP3 protein (PMID 20493934)
- Acetylcysteine inhibits the reaction [the compound results in increased cleavage of CASP6 protein] (PMID 37146930)
- Acetylcysteine inhibits the reaction [the compound results in increased cleavage of CASP7 protein] (PMID 37146930)
- [3-methyladenine co-treated with the compound] results in increased expression of CASP9 protein modified form (PMID 32569804)
- 4-phenylbutyric acid inhibits the reaction [the compound results in increased expression of CASP9 protein modified form] (PMID 32569804)
- CAT protein inhibits the reaction [the compound results in increased phosphorylation of FYN protein] (PMID 14572611)
- CAT protein inhibits the reaction [the compound results in increased phosphorylation of LCK protein] (PMID 14572611)
- CAT protein inhibits the reaction [the compound results in increased phosphorylation of LYN protein] (PMID 14572611)
- protocatechualdehyde inhibits the reaction [the compound results in decreased activity of CAT protein] (PMID 29665407)
- 4-phenylbutyric acid inhibits the reaction [the compound results in decreased expression of COX4I1 protein] (PMID 36473502)
- [Tetradecanoylphorbol Acetate co-treated with the compound] results in increased expression of and results in increased secretion of CXCL8 protein (PMID 24964617)
- EHMT2 protein promotes the reaction [the compound results in increased expression of H2AX protein modified form] (PMID 29391238)
- [3-methyladenine co-treated with the compound] results in increased expression of EIF2AK3 protein modified form (PMID 32569804)
- 4-phenylbutyric acid inhibits the reaction [the compound results in increased expression of EIF2AK3 protein modified form] (PMID 32569804)
- EZH2 protein promotes the reaction [the compound results in increased expression of H2AX protein modified form] (PMID 29391238)
- AG 1879 inhibits the reaction [the compound results in increased phosphorylation of FYN protein] (PMID 14572611)
- alpha-Tocopherol inhibits the reaction [the compound results in increased phosphorylation of FYN protein] (PMID 14572611)
- Ascorbic Acid inhibits the reaction [the compound results in increased phosphorylation of FYN protein] (PMID 14572611)
- Glutathione inhibits the reaction [the compound results in increased phosphorylation of FYN protein] (PMID 14572611)
- protocatechualdehyde inhibits the reaction [the compound results in decreased activity of G6PD protein] (PMID 29665407)
- protocatechualdehyde inhibits the reaction [the compound results in decreased activity of GSR protein] (PMID 29665407)
- SUV39H1 protein promotes the reaction [the compound results in increased expression of H2AX protein modified form] (PMID 29391238)
- 4-(4-fluorophenyl)-2-(4-hydroxyphenyl)-5-(4-pyridyl)imidazole inhibits the reaction [the compound results in increased expression of HIF1A protein] (PMID 12213806)
- protocatechualdehyde inhibits the reaction [the compound results in decreased activity of HK protein] (PMID 29665407)
- 3-methyladenine inhibits the reaction [the compound results in increased expression of HK2 protein] (PMID 32569804)
- 4-phenylbutyric acid inhibits the reaction [the compound results in increased expression of HK2 protein] (PMID 32569804, 36473502)
- 4-phenylbutyric acid inhibits the reaction [the compound results in increased expression of HMGA2 protein] (PMID 36473502)
- 2-(2-amino-3-methoxyphenyl)-4H-1-benzopyran-4-one inhibits the reaction [the compound results in increased expression of HMOX1 mRNA] (PMID 18332044)
- Acetylcysteine inhibits the reaction [the compound results in increased expression of HMOX1 mRNA] (PMID 18332044)
- Buthionine Sulfoximine promotes the reaction [the compound results in increased expression of HMOX1 mRNA] (PMID 18332044)
- Dactinomycin inhibits the reaction [the compound results in increased expression of HMOX1 mRNA] (PMID 18332044)
- Glutathione inhibits the reaction [the compound results in increased expression of HMOX1 mRNA] (PMID 18332044)
- the compound inhibits the reaction [sodium arsenite promotes the reaction [JUN protein binds to HMOX1 promoter]] (PMID 16775837)
- the compound inhibits the reaction [sodium arsenite promotes the reaction [NFE2L2 protein binds to HMOX1 promoter]] (PMID 16775837)
- the compound inhibits the reaction [sodium arsenite results in increased expression of HMOX1 mRNA] (PMID 16775837)
- the compound inhibits the reaction [sodium arsenite results in increased expression of HMOX1 protein] (PMID 16775837)
- pyrazolanthrone inhibits the reaction [the compound results in increased expression of HMOX1 mRNA] (PMID 18332044)
- SB 203580 inhibits the reaction [the compound results in increased expression of HMOX1 mRNA] (PMID 18332044)
- 3-methyladenine promotes the reaction [the compound results in increased expression of HSPA5 protein] (PMID 32569804)
- 4-phenylbutyric acid inhibits the reaction [the compound results in increased expression of HSPA5 protein] (PMID 32569804)
- [Tetradecanoylphorbol Acetate co-treated with the compound] results in increased expression of and results in increased secretion of IL1B protein (PMID 24964617)
- LCK protein affects the reaction [the compound results in increased expression of IL6 mRNA] (PMID 17078813)
- [Tetradecanoylphorbol Acetate co-treated with the compound] results in increased expression of and results in increased secretion of IL6 protein (PMID 24964617)
- the compound results in decreased expression of and results in decreased phosphorylation of JAK2 protein (PMID 37146930)
- the compound inhibits the reaction [nickel sulfate results in increased phosphorylation of JUN protein] (PMID 20493934)
- AG 1879 inhibits the reaction [the compound results in increased phosphorylation of LCK protein] (PMID 14572611)
- alpha-Tocopherol inhibits the reaction [the compound results in increased phosphorylation of LCK protein] (PMID 14572611)
- Ascorbic Acid inhibits the reaction [the compound results in increased phosphorylation of LCK protein] (PMID 14572611)
- Glutathione inhibits the reaction [the compound results in increased phosphorylation of LCK protein] (PMID 14572611)
- LCK protein affects the reaction [the compound results in increased phosphorylation of STAT3 protein alternative form] (PMID 17078813)
- 3-methyladenine inhibits the reaction [the compound results in increased expression of LDHA protein] (PMID 32569804)
- 4-phenylbutyric acid inhibits the reaction [the compound results in increased expression of LDHA protein] (PMID 32569804, 36473502)
- AG 1879 inhibits the reaction [the compound results in increased phosphorylation of LYN protein] (PMID 14572611)
- alpha-Tocopherol inhibits the reaction [the compound results in increased phosphorylation of LYN protein] (PMID 14572611)
- Ascorbic Acid inhibits the reaction [the compound results in increased phosphorylation of LYN protein] (PMID 14572611)
- Glutathione inhibits the reaction [the compound results in increased phosphorylation of LYN protein] (PMID 14572611)
- [the compound co-treated with nickel sulfate] results in increased phosphorylation of MAPKAPK2 protein (PMID 20493934)
- 4-phenylbutyric acid inhibits the reaction [the compound results in decreased expression of ND1 protein] (PMID 36473502)
- the compound inhibits the reaction [sodium arsenite results in increased localization of NFE2L2 protein] (PMID 16775837)
- AKT activator SC79 inhibits the reaction [the compound results in decreased expression of OCLN protein] (PMID 37146930)
- benzyloxycarbonylvalyl-alanyl-aspartyl fluoromethyl ketone inhibits the reaction [the compound results in decreased expression of OCLN protein] (PMID 37146930)
- 3-aminobenzamide inhibits the reaction [PARP1 protein results in increased susceptibility to [the compound co-treated with nickel sulfate]] (PMID 20493934)
- nickel sulfate inhibits the reaction [the compound results in increased cleavage of and results in increased activity of PARP1 protein] (PMID 20493934)
- PARP1 protein results in increased susceptibility to [the compound co-treated with nickel sulfate] (PMID 20493934)
- the compound inhibits the reaction [nickel sulfate results in increased cleavage of and results in increased activity of PARP1 protein] (PMID 20493934)
- the compound results in increased cleavage of and results in increased activity of PARP1 protein (PMID 20493934)
- 3-methyladenine inhibits the reaction [the compound results in increased expression of PKM protein] (PMID 32569804)
- 4-phenylbutyric acid inhibits the reaction [the compound results in increased expression of PKM protein] (PMID 32569804, 36473502)
- 3-methyladenine inhibits the reaction [the compound results in increased expression of SLC2A1 protein] (PMID 32569804)
- 4-phenylbutyric acid inhibits the reaction [the compound results in increased expression of SLC2A1 protein] (PMID 32569804, 36473502)
- protocatechualdehyde inhibits the reaction [the compound results in increased activity of SOD1 protein] (PMID 29665407)
- 3-methyladenine inhibits the reaction [the compound results in decreased expression of SQSTM1 protein] (PMID 32569804)
- 4-phenylbutyric acid inhibits the reaction [the compound results in decreased expression of SQSTM1 protein] (PMID 32569804)
- the compound results in increased phosphorylation of and affects the localization of STAT1 protein (PMID 17078813)
- the compound results in decreased expression of and results in decreased phosphorylation of STAT3 protein (PMID 37146930)
- the compound results in increased phosphorylation of and results in increased activity of and affects the localization of STAT3 protein alternative form (PMID 17078813)
- AKT activator SC79 inhibits the reaction [the compound results in decreased expression of TJP1 protein] (PMID 37146930)
- benzyloxycarbonylvalyl-alanyl-aspartyl fluoromethyl ketone inhibits the reaction [the compound results in decreased expression of TJP1 protein] (PMID 37146930)
- [Tetradecanoylphorbol Acetate co-treated with the compound] results in increased expression of and results in increased secretion of TNF protein (PMID 24964617)
- nickel sulfate inhibits the reaction [the compound results in increased phosphorylation of TP53 protein] (PMID 20493934)
- Deferoxamine promotes the reaction [the compound results in increased expression of VEGFA protein] (PMID 12213806)
- formic acid inhibits the reaction [the compound results in increased expression of VEGFA protein] (PMID 12213806)

Effects on cell and tissue processes:
- the compound results in decreased 5'-nucleotidase activity, in Erythrocytes (PMID 29665407)

Compound: Potassium Dichromate (MeSH D011192)
